Organism: Homo sapiens

Regulation collected from pathway and interaction resources:
1. SOX9 (Transcription factor SOX-9) induces transcription of [this gene product] [GOA; PMID 24681825]
2. SRY (Sex-determining region Y protein) induces transcription of [this gene product] [GOA; PMID 24681825]

Intercellular roles and location: intracellular

Target: NWD1
Identifier: Q149M9
Protein name: NACHT domain- and WD repeat-containing protein 1